Target: MAPT (part 2 of 2)
Organism: Homo sapiens
Identifier: P10636
Protein name: Microtubule-associated protein tau

Regulation collected from pathway and interaction resources:
1. Phosphorylation at Thr284 by CDK5 [KEA; PMID 12387894]
2. Phosphorylation at Ser285 by PHKG1 [KEA; PMID 8999860]; PHKG2 [KEA; PMID 8999860]; TBK1 [PhosphoSite]
3. Phosphorylation at Ser289 by TBK1 [PhosphoSite]
4. Phosphorylation at Ser293 by MARK1 [KEA, PhosphoSite; PMID 7706316]; MARK2 [PhosphoSite]; PRKACA [PhosphoSite]; PRKCE [PhosphoSite]; PRKCI [PhosphoSite]; PRKCB [PhosphoSite]; PRKCA [PhosphoSite]; PRKCG [PhosphoSite]; PRKCZ [PhosphoSite]
5. Phosphorylation at Ser294 by PHKG1 [KEA; PMID 11104762, 8999860]; PKN1 [HPRD, KEA; PMID 11104762, 8999860]; PHKG2 [KEA; PMID 11104762, 8999860]
6. Phosphorylation at Ser298 by MARK1 [KEA; PMID 10737616, 12387894, 12435421, 7706316, 9771888, 9832145]; CAMK2A [KEA; PMID 10737616, 12387894, 12435421, 7706316, 9771888, 9832145]; PRKACA [KEA; PMID 10737616, 12387894, 12435421, 7706316, 9771888, 9832145]; PRKCD [KEA; PMID 10737616, 12387894, 12435421, 7706316, 9771888, 9832145]
7. Phosphorylation at Ser305 by MARK1 [KEA, PhosphoSite; PMID 7706316, 8999860]; PHKG1 [KEA; PMID 7706316, 8999860]; PHKG2 [KEA; PMID 7706316, 8999860]; PRKACA [PhosphoSite]; PRKCA [PhosphoSite]; TBK1 [PhosphoSite]
8. Phosphorylation at Tyr305 by ABL1 [HPRD, KEA; PMID 16014719]
9. Phosphorylation at Ser307 by GSK3B [KEA; PMID 11181841, 1181841, 12387894, 7566346, 9565682, 9832145]; CDK5 [KEA; PMID 11181841, 1181841, 12387894, 7566346, 9565682, 9832145]
10. Phosphorylation at Tyr310 by ABL2 [PhosphoSite]
11. Phosphorylation at Ser311 by GSK3B [HPRD, KEA; PMID 12387894, 19413330, 7566346, 9832145]
12. Phosphorylation at Ser315 by GSK3B [HPRD, KEA; PMID 11181841, 12387894, 19413330, 19415658, 19651622, 7566346, 9565682, 9771888, 9832145]; CDK5 [HPRD, KEA; PMID 11181841, 12387894, 19413330, 19415658, 19651622, 7566346, 9565682, 9771888, 9832145]
13. Phosphorylation at Thr315 by CDK5 [KEA; PMID 12387894]
14. Phosphorylation at Ser316 by PRKACA [PhosphoSite]
15. Phosphorylation at Ser320 by MAPK12 [HPRD, KEA; PMID 11104762, 9199504]; PKN1 [HPRD, KEA, PhosphoSite; PMID 11104762, 9199504]; PRKACA [KEA, PhosphoSite; PMID 12435421]; MARK1 [PhosphoSite]
16. Phosphorylation at Ser324 by GSK3B [KEA; PMID 12387894, 9565682]; MARK1 [KEA, PhosphoSite; PMID 7706316, 7931292]; GSK3A [KEA; PMID 7706316, 7931292]; MARK2 [PhosphoSite, SIGNOR; PMID 10090741]; PRKCE [PhosphoSite, SIGNOR; PMID 10090741]; PRKCI [PhosphoSite, SIGNOR; PMID 10090741]; PRKCB [PhosphoSite, SIGNOR; PMID 10090741]; PRKCA [PhosphoSite, SIGNOR; PMID 10090741]; PRKCG [PhosphoSite, SIGNOR; PMID 10090741]; PRKCZ [PhosphoSite, SIGNOR; PMID 10090741]; PRKACA [PhosphoSite]; TBK1 [PhosphoSite]
17. Phosphorylation at Ser325 by PRKACA [PhosphoSite]
18. Phosphorylation at Tyr336 by ABL1 [HPRD, KEA; PMID 16014719]
19. Phosphorylation at Ser338 by GSK3B [KEA; PMID 11181841, 1181841, 12387894, 7566346, 9565682, 9832145]; CDK5 [KEA; PMID 11181841, 1181841, 12387894, 7566346, 9565682, 9832145]
20. Phosphorylation at Ser342 by GSK3B [HPRD, KEA; PMID 12387894, 19413330, 7566346, 9832145]
21. Phosphorylation at Ser346 by GSK3B [HPRD, KEA; PMID 11181841, 12387894, 19413330, 19415658, 19651622, 7566346, 9565682, 9771888, 9832145]; CDK5 [HPRD, KEA; PMID 11181841, 12387894, 19413330, 19415658, 19651622, 7566346, 9565682, 9771888, 9832145]
22. Phosphorylation at Ser351 by PRKACA [KEA; PMID 12435421]
23. Phosphorylation at Ser352 by PHKG1 [KEA; PMID 11104762, 8999860]; PKN1 [HPRD, KEA, PhosphoSite; PMID 11104762, 8999860]; PHKG2 [KEA; PMID 11104762, 8999860]; PRKAG2 [SIGNOR; PMID 21204788]; PRKAG1 [SIGNOR; PMID 21204788]; PRKAG3 [SIGNOR; PMID 21204788]; PRKAA1 [SIGNOR; PMID 21204788]; PRKAB1 [SIGNOR; PMID 21204788]; PRKAB2 [SIGNOR; PMID 21204788]; PRKAA2 [SIGNOR; PMID 21204788]; PRKCE [PhosphoSite]; PRKCI [PhosphoSite]; PRKCB [PhosphoSite]; PRKCA [PhosphoSite]; PRKCG [PhosphoSite]; PRKCZ [PhosphoSite]
24. Phosphorylation at Ser353 by MARK4 [SIGNOR; PMID 21204788]
25. Phosphorylation at Ser355 by GSK3B [KEA; PMID 12387894, 9565682]; PRKAA1 [SIGNOR; PMID 10090741]; MARK2 [SIGNOR; PMID 10090741]
26. Phosphorylation at Ser356 by MARK1 [KEA, PhosphoSite; PMID 10737616, 12387894, 12435421, 7706316, 9771888, 9832145]; CAMK2A [KEA; PMID 10737616, 12387894, 12435421, 7706316, 9771888, 9832145]; PRKACA [KEA, PhosphoSite; PMID 10737616, 12387894, 12435421, 7706316, 9771888, 9832145]; PRKCD [KEA; PMID 10737616, 12387894, 12435421, 7706316, 9771888, 9832145]; PRKAA1 [PhosphoSite]; MARK2 [PhosphoSite]; NUAK1 [PhosphoSite]; TBK1 [PhosphoSite]; EIF2AK2 [PhosphoSite]
27. Phosphorylation at Ser373 by PRKACA [PhosphoSite]
28. Phosphorylation at Thr373 by CDK5 [KEA; PMID 12387894]
29. Phosphorylation at Tyr394 by ABL1 [HPRD, KEA; PMID 16014719]; ABL2 [PhosphoSite]
30. Dephosphorylation at Ser396 by PPP2CB [DEPOD; PMID 10464280, 12435421, 1330687, 16262633, 8982166]; PPP2CA [DEPOD; PMID 10464280, 12435421, 1330687, 16262633, 8982166]; PPP3CA [DEPOD; PMID 15959850, 16262633, 9660947]; PPP3CB [DEPOD; PMID 15959850, 16262633, 9660947]; PPP3CC [DEPOD; PMID 15959850, 16262633, 9660947]; PPP5C [DEPOD; PMID 12435421, 16262633]; APOE [HPRD; PMID 9512010]; PPP1CA [DEPOD; PMID 16262633]; PPP1CB [DEPOD; PMID 16262633]; PPP1CC [DEPOD; PMID 16262633]
31. Phosphorylation at Ser396 by GSK3B [HPRD, KEA, NCI-PID, PhosphoSite, REACH, RLIMS-P, SIGNOR, Sparser; PMID 11181841, 1181841, 12387894, 17078951, 7566346, 9565682, 9832145, 10601262, 16420965, 16452634, 16519507, 19616957, 20679343, 22690349, 23036273, 23333093, 24165324, 24646911, 25192600, 25219467, 25641096, 27073700, 27078700, 27349344, 27965573, 28835279, 29381861, 29408874, 29704550, 29725295, 30890929, 31640277, 32714591, 33895139]; CDK5 [HPRD, KEA, PhosphoSite, REACH, Sparser; PMID 11181841, 1181841, 12387894, 17078951, 7566346, 9565682, 9832145, 11086171, 22761989, 24367683, 24646911, 33809910]; MAPK12 [NCI-PID, PhosphoSite; PMID 9199504, 9202310]; MAPK13 [NCI-PID, PhosphoSite; PMID 9199504, 9202310]; PRKAG2 [PhosphoSite, SIGNOR; PMID 21204788]; PRKAG1 [PhosphoSite, SIGNOR; PMID 21204788]; PRKAG3 [PhosphoSite, SIGNOR; PMID 21204788]; PRKAA1 [PhosphoSite, SIGNOR; PMID 21204788]; PRKAB1 [PhosphoSite, SIGNOR; PMID 21204788]; PRKAB2 [PhosphoSite, SIGNOR; PMID 21204788]; PRKAA2 [PhosphoSite, SIGNOR; PMID 21204788]; MAPK1 [PhosphoSite, REACH; PMID 28066266]; CSNK1D [PhosphoSite, SIGNOR; PMID 14761950]; MARK4 [SIGNOR; PMID 21204788]; GSK3A [PhosphoSite, REACH, Sparser; PMID 33339170]; DYRK1A [PhosphoSite, REACH, Sparser; PMID 21573099]; MARK1 [PhosphoSite]; MAPK3 [PhosphoSite]; MAPK8 [PhosphoSite]
32. Phosphorylation at Ser400 by GSK3B [HPRD, KEA, PhosphoSite, REACH, SIGNOR, Sparser; PMID 12387894, 19413330, 7566346, 9832145, 20679343, 22690349, 25192600]
33. Dephosphorylation at Ser404 by PPP2CB [DEPOD; PMID 10464280, 12435421, 1330687, 16262633, 8982166]; PPP2CA [DEPOD; PMID 10464280, 12435421, 1330687, 16262633, 8982166]; PPP3CA [DEPOD; PMID 15959850, 16262633, 9660947]; PPP3CB [DEPOD; PMID 15959850, 16262633, 9660947]; PPP3CC [DEPOD; PMID 15959850, 16262633, 9660947]; PPP5C [DEPOD; PMID 12435421, 16262633]; PPP1CA [DEPOD; PMID 16262633]; PPP1CB [DEPOD; PMID 16262633]; PPP1CC [DEPOD; PMID 16262633]
34. Phosphorylation at Ser404 by GSK3B [HPRD, KEA, PhosphoSite; PMID 11181841, 12387894, 19413330, 19415658, 19651622, 7566346, 9565682, 9771888, 9832145]; CDK5 [HPRD, KEA, PhosphoSite; PMID 11181841, 12387894, 19413330, 19415658, 19651622, 7566346, 9565682, 9771888, 9832145]; MAPK12 [PhosphoSite]; MAPK1 [PhosphoSite]; CSNK1D [PhosphoSite]; MAPK3 [PhosphoSite]; GSK3A [PhosphoSite]; DYRK1A [PhosphoSite]; CDK1 [PhosphoSite]; MAPK13 [PhosphoSite]
35. Dephosphorylation at Ser409 by PPP2CB [DEPOD; PMID 10464280, 12435421, 1330687, 16262633, 8982166]; PPP2CA [DEPOD; PMID 10464280, 12435421, 1330687, 16262633, 8982166]; PPP3CA [DEPOD; PMID 15959850, 16262633, 9660947]; PPP3CB [DEPOD; PMID 15959850, 16262633, 9660947]; PPP3CC [DEPOD; PMID 15959850, 16262633, 9660947]; PPP5C [DEPOD; PMID 12435421, 16262633]; PPP1CA [DEPOD; PMID 16262633]; PPP1CB [DEPOD; PMID 16262633]; PPP1CC [DEPOD; PMID 16262633]
36. Phosphorylation at Ser409 by PRKACA [KEA, PhosphoSite; PMID 12435421]; GSK3B [PhosphoSite]; CDK5 [PhosphoSite]
37. Phosphorylation at Ser413 by GSK3B [KEA; PMID 12387894, 9565682]
38. Phosphorylation at Ser416 by TTBK1 [PhosphoSite]; CAMK2A [PhosphoSite]; PRKACA [PhosphoSite]
39. Phosphorylation at Ser420 by PRKAG2 [SIGNOR; PMID 21204788]; PRKAG1 [SIGNOR; PMID 21204788]; PRKAG3 [SIGNOR; PMID 21204788]; PRKAA1 [SIGNOR; PMID 21204788]; PRKAB1 [SIGNOR; PMID 21204788]; PRKAB2 [SIGNOR; PMID 21204788]; PRKAA2 [SIGNOR; PMID 21204788]; MARK4 [SIGNOR; PMID 21204788]
40. Phosphorylation at Ser422 by CDK5 [KEA, PhosphoSite; PMID 12387894, 17078951, 9832145]; GSK3B [PhosphoSite]; TTBK1 [PhosphoSite]; MARK1 [PhosphoSite]; PRKAA1 [PhosphoSite]; MAPK1 [PhosphoSite]; MAPK3 [PhosphoSite]; DYRK1A [PhosphoSite]
41. Phosphorylation at Thr427 by TTBK1 [PhosphoSite]
42. Phosphorylation at Thr470 by CDK1 [HPRD, KEA, PhosphoSite; PMID 9614189]; GSK3B [HPRD, PhosphoSite]; PDPK1 [dbPTM]; CDK5 [HPRD, PhosphoSite]; MAPK1 [HPRD, PhosphoSite]; MAPK3 [HPRD, PhosphoSite]
43. Phosphorylation at Thr492 by MAPK1 [HPRD, KEA, PhosphoSite; PMID 10737616, 9832145]; GSK3B [HPRD, PhosphoSite]; PDPK1 [dbPTM]; MAPK3 [HPRD, PhosphoSite]
44. Phosphorylation at Thr498 by CDK5 [HPRD, REACH, SIGNOR, Sparser; PMID 11181841, 12387894, 18510355, 21671254, 31698798, 34814918, 7566346, 9199504, 9771888, 9832145]; CDK5R1 [HPRD, REACH, SIGNOR, Sparser; PMID 11181841, 12387894, 18510355, 21671254, 31698798, 34814918, 7566346, 9199504, 9771888, 9832145]; GSK3B [HPRD, KEA, PhosphoNetworks, REACH, SIGNOR, Sparser; PMID 11181841, 18510355, 7566346, 9199504, 9771888, 9832145, 12387894, 21671254, 33967735]; MAPK12 [HPRD, KEA, NCI-PID, SIGNOR; PMID 11181841, 18510355, 7566346, 9199504, 9771888, 9832145, 9202310]; MAPK1 [HPRD, KEA; PMID 11181841, 18510355, 7566346, 9199504, 9771888, 9832145]; PDPK1 [dbPTM]
45. Phosphorylation at Ser501 by GSK3B [HPRD, KEA; PMID 12387894, 9771888]
46. Phosphorylation at Ser512 by GSK3B [HPRD, KEA, SIGNOR; PMID 11181841, 12387894, 17570479, 9771888]; PRKACA [HPRD, KEA; PMID 11181841, 12387894, 9771888]
47. Phosphorylation at Tyr514 by TTBK1 [REACH, Sparser, dbPTM; PMID 32019603, 16923168]
48. Dephosphorylation at Ser515 by PPP5C [HPRD; PMID 12435421]; PPP2R5A [HPRD; PMID 12435421]
49. Phosphorylation at Ser515 by GSK3B [HPRD, KEA, PhosphoNetworks, SIGNOR; PMID 12387894, 7566346, 9771888, 9832145]; PRKACA [HPRD, KEA; PMID 12387894, 7566346, 9771888, 9832145]; PDPK1 [REACH, SIGNOR, Sparser, dbPTM; PMID 16923168, 32019603, 32255788]; TTBK1 [REACH, SIGNOR, Sparser, dbPTM; PMID 16923168, 32019603, 32255788]
50. Dephosphorylation at Ser516 by PPP5C [HPRD; PMID 12435421]; PPP2R5A [HPRD; PMID 12435421]
51. Phosphorylation at Ser516 by GSK3B [HPRD, KEA, REACH, RLIMS-P, SIGNOR, Sparser; PMID 12387894, 19413330, 7566346, 9565682, 9771888, 10737616, 17078951, 19616957, 20308788, 21865886, 22690349, 23333093, 24268883, 25219467, 25641096, 27078700, 28734998, 29725295, 30890929]; CDK5 [HPRD, REACH, SIGNOR, Sparser; PMID 11086171, 12071639, 12387894, 17078951, 19413330, 20508838, 24268883, 31698798, 7566346, 9565682, 9771888]; CDK5R1 [HPRD, REACH, SIGNOR, Sparser; PMID 11086171, 12071639, 12387894, 17078951, 19413330, 20508838, 24268883, 31698798, 7566346, 9565682, 9771888]; PRKACA [HPRD, KEA; PMID 12387894, 19413330, 7566346, 9565682, 9771888]; PDPK1 [REACH, SIGNOR, Sparser, dbPTM; PMID 16923168, 32019603, 19413330, 19451179]; TTBK1 [REACH, SIGNOR, Sparser, dbPTM; PMID 16923168, 32019603, 19413330, 19451179]
52. Dephosphorylation at Ser519 by PPP2CB [HPRD; PMID 12435421, 1330687]; PPP5C [HPRD; PMID 12435421, 1330687]; PPP2CA [HPRD; PMID 12435421, 1330687]; PPP2R5A [HPRD; PMID 12435421]
53. Phosphorylation at Ser519 by CDK5 [HPRD, KEA, REACH, SIGNOR, Sparser; PMID 12226093, 12387894, 1330687, 19413330, 19415658, 7566346, 9199504, 9565682, 9771888, 9832145, 15302935, 11086171, 12071639, 24268883, 24367683, 26944284, 27641626, 28785087, 31698798]; CDK5R1 [HPRD, KEA, REACH, SIGNOR, Sparser; PMID 12226093, 12387894, 1330687, 19413330, 19415658, 7566346, 9199504, 9565682, 9771888, 9832145, 15302935, 11086171, 12071639, 24268883, 24367683, 26944284, 27641626, 28785087, 31698798]; GSK3B [HPRD, KEA, REACH, SIGNOR, Sparser; PMID 12226093, 12387894, 1330687, 19413330, 19415658, 7566346, 9199504, 9565682, 9771888, 9832145, 15302935, 17078951, 21865886, 23036273, 24268883, 28379300, 30890929]; MAPK12 [HPRD, KEA, NCI-PID, SIGNOR; PMID 12226093, 12387894, 1330687, 19413330, 19415658, 7566346, 9199504, 9565682, 9771888, 9832145, 15302935, 9202310]; MAPK1 [HPRD, KEA, SIGNOR; PMID 12226093, 12387894, 1330687, 19413330, 19415658, 7566346, 9199504, 9565682, 9771888, 9832145, 15302935, 10737616]; DYRK1A [REACH, SIGNOR, Sparser; PMID 17906291, 21215781, 21573099, 21843906, 24312003, 30332805]; TTBK1 [REACH, SIGNOR, Sparser; PMID 16923168, 32019603]; CSNK1D [SIGNOR; PMID 14761950]
54. Phosphorylation at Thr522 by CDK5 [HPRD, KEA, REACH, SIGNOR, Sparser; PMID 11181841, 12226093, 19413330, 19562805, 9199504, 9565682, 9771888, 12387894, 12435421, 9546672, 9832145, 12071639, 17078951, 21848865, 26944284, 27641626, 31698798]; CDK5R1 [HPRD, KEA, REACH, SIGNOR, Sparser; PMID 11181841, 12226093, 19413330, 19562805, 9199504, 9565682, 9771888, 12387894, 12435421, 9546672, 9832145, 12071639, 17078951, 21848865, 26944284, 27641626, 31698798]; GSK3B [HPRD, KEA, REACH, SIGNOR, Sparser; PMID 11181841, 12226093, 19413330, 19562805, 9199504, 9565682, 9771888, 12387894, 12435421, 17570479, 9546672, 9832145, 17078951, 20308788, 25219467, 30890929]; MAPK12 [HPRD, KEA, NCI-PID, SIGNOR, Sparser; PMID 11181841, 12226093, 19413330, 19562805, 9199504, 9565682, 9771888, 12387894, 12435421, 9546672, 9832145, 17078951, 30408169, 30618585, 33013322, 9202310]; PRKACA [HPRD, KEA; PMID 11181841, 12226093, 12387894, 12435421, 9199504, 9546672, 9565682, 9771888, 9832145, 19413330, 19562805]; PKN1 [HPRD, KEA; PMID 11181841, 12226093, 12387894, 12435421, 9199504, 9546672, 9565682, 9771888, 9832145, 19413330, 19562805]; PDPK1 [dbPTM; PMID 14761950, 19413330, 19451179]; MAPK1 [SIGNOR; PMID 10737616]; CSNK1D [SIGNOR; PMID 14761950]
55. Phosphorylation at Ser525 by GSK3B [BEL-Large-Corpus, HPRD, KEA, REACH; PMID 11311121, 19562805, 28386764]
56. Phosphorylation at Thr529 by DYRK1A [REACH, RLIMS-P, SIGNOR, Sparser; PMID 16242644, 17906291, 18696092, 19995442, 21156028, 21215781, 21573099, 21843906, 24021800, 25730262, 27483355, 28386764, 28775333, 28779511, 28807816, 30332805, 32029743]; GSK3B [HPRD, KEA, SIGNOR, Sparser; PMID 11181841, 11311121, 12387894, 2387894, 9353289, 9546672, 9832145, 30890929, 9716264]; CDK5 [HPRD, KEA, SIGNOR; PMID 11181841, 11311121, 12387894, 2387894, 9353289, 9546672, 9832145]; PRKACA [HPRD, KEA; PMID 11181841, 11311121, 12387894, 2387894, 9353289, 9546672, 9832145]; RPS6KA3 [HPRD, KEA; PMID 11181841, 11311121, 12387894, 2387894, 9353289, 9546672, 9832145]; PDPK1 [dbPTM; PMID 18220336, 18599021, 19451179]; CDK5R1 [SIGNOR; PMID 12387894]; RPS6KB1 [HPRD; PMID 16364302]
57. Phosphorylation at Ser530 by GSK3B [HPRD, PhosphoSite]; PRKACA [HPRD, PhosphoSite]
58. Phosphorylation at Ser531 by CDK5 [HPRD, KEA, SIGNOR; PMID 11104762, 12387894, 12435421, 9546672, 9832145, 9614189]; PRKACA [HPRD, KEA, PhosphoSite, SIGNOR; PMID 11104762, 12387894, 12435421, 9546672, 9832145, 9614189]; PKN1 [HPRD, KEA; PMID 11104762, 12387894, 12435421, 9546672, 9832145, 9614189]; GSK3B [SIGNOR; PMID 12387894]; CDK5R1 [SIGNOR; PMID 12387894]
59. Phosphorylation at Tyr532 by TTBK1 [PhosphoSite]; ABL2 [PhosphoSite]
60. Phosphorylation at Ser533 by GSK3B [HPRD, PhosphoSite]; TTBK1 [HPRD, PhosphoSite]; PRKACA [HPRD, PhosphoSite]
61. Phosphorylation at Ser534 by GSK3B [HPRD, PhosphoSite]; TTBK1 [HPRD, PhosphoSite]; CDK5 [HPRD, PhosphoSite]; MAPK1 [HPRD, PhosphoSite]; PRKACA [HPRD, PhosphoSite]; MAPK3 [HPRD, PhosphoSite]
62. Phosphorylation at Thr534 by GSK3B [HPRD, KEA, SIGNOR, Sparser; PMID 11181841, 12387894, 2387894, 7566346, 9832145, 17078951, 30890929, 9199504, 9771888]; CDK5 [HPRD, KEA, SIGNOR; PMID 11181841, 12387894, 2387894, 7566346, 9832145]; CDK5R1 [HPRD, KEA, SIGNOR; PMID 11181841, 12387894, 2387894, 7566346, 9832145]; PDPK1 [dbPTM; PMID 16443603, 18220336, 19451179]
63. Phosphorylation at Ser537 by GSK3B [HPRD, PhosphoSite, phosphoELM]; TTBK1 [HPRD, PhosphoSite, phosphoELM]; CDK5 [HPRD, PhosphoSite, phosphoELM]; MAPK12 [HPRD, PhosphoSite, phosphoELM]; MAPK1 [HPRD, PhosphoSite, phosphoELM]; CSNK1D [HPRD, PhosphoSite, phosphoELM]; MAPK3 [HPRD, PhosphoSite, phosphoELM]; DYRK1A [HPRD, PhosphoSite, phosphoELM]; CDK1 [HPRD, PhosphoSite, phosphoELM]; CDK2 [HPRD, PhosphoSite, phosphoELM]; MAPK9 [HPRD, PhosphoSite, phosphoELM]; MAPK8 [HPRD, PhosphoSite, phosphoELM]; CDK3 [HPRD, PhosphoSite, phosphoELM]; CDK10 [HPRD, PhosphoSite, phosphoELM]; CDK4 [HPRD, PhosphoSite, phosphoELM]; CDK6 [HPRD, PhosphoSite, phosphoELM]; CDK7 [HPRD, PhosphoSite, phosphoELM]; CDK8 [HPRD, PhosphoSite, phosphoELM]; CDK19 [HPRD, PhosphoSite, phosphoELM]; CDK11B [HPRD, PhosphoSite, phosphoELM]; CDK9 [HPRD, PhosphoSite, phosphoELM]; CDK13 [HPRD, PhosphoSite, phosphoELM]; CDK12 [HPRD, PhosphoSite, phosphoELM]; CDK16 [HPRD, PhosphoSite, phosphoELM]; CDK17 [HPRD, PhosphoSite, phosphoELM]; CDK18 [HPRD, PhosphoSite, phosphoELM]; CDK20 [HPRD, PhosphoSite, phosphoELM]
64. Phosphorylation at Thr540 by GSK3B [HPRD, PhosphoSite, phosphoELM]; CDK5 [HPRD, PhosphoSite, phosphoELM]; MAPK12 [HPRD, PhosphoSite, phosphoELM]; MAPK1 [HPRD, PhosphoSite, phosphoELM]; CSNK1D [HPRD, PhosphoSite, phosphoELM]; PRKACA [HPRD, PhosphoSite, phosphoELM]; MAPK3 [HPRD, PhosphoSite, phosphoELM]; PKN1 [HPRD, PhosphoSite, phosphoELM]; CDK1 [HPRD, PhosphoSite, phosphoELM]; CDK2 [HPRD, PhosphoSite, phosphoELM]; CDK3 [HPRD, PhosphoSite, phosphoELM]; CDK10 [HPRD, PhosphoSite, phosphoELM]; CDK4 [HPRD, PhosphoSite, phosphoELM]; CDK6 [HPRD, PhosphoSite, phosphoELM]; CDK7 [HPRD, PhosphoSite, phosphoELM]; CDK8 [HPRD, PhosphoSite, phosphoELM]; CDK19 [HPRD, PhosphoSite, phosphoELM]; CDK11B [HPRD, PhosphoSite, phosphoELM]; CDK9 [HPRD, PhosphoSite, phosphoELM]; CDK13 [HPRD, PhosphoSite, phosphoELM]; CDK12 [HPRD, PhosphoSite, phosphoELM]; CDK16 [HPRD, PhosphoSite, phosphoELM]; CDK17 [HPRD, PhosphoSite, phosphoELM]; CDK18 [HPRD, PhosphoSite, phosphoELM]; CDK20 [HPRD, PhosphoSite, phosphoELM]
65. Phosphorylation at Ser543 by GSK3B [HPRD, PhosphoSite]
66. Phosphorylation at Ser545 by GSK3B [HPRD, PhosphoSite]
67. Phosphorylation at Thr547 by GSK3B [HPRD, KEA, PhosphoSite, phosphoELM; PMID 17570479]; CDK2 [HPRD, KEA, PhosphoSite, phosphoELM; PMID 17570479]; MAPK13 [HPRD, KEA, PhosphoSite, phosphoELM; PMID 17570479]; CDK5 [HPRD, PhosphoSite, phosphoELM]; MAPK1 [HPRD, PhosphoSite, phosphoELM]; PRKACA [HPRD, PhosphoSite, phosphoELM]; MAPK3 [HPRD, PhosphoSite, phosphoELM]; DYRK1A [HPRD, PhosphoSite, phosphoELM]; CDK1 [HPRD, PhosphoSite, phosphoELM]; DYRK2 [HPRD, PhosphoSite, phosphoELM]; RPS6KB1 [HPRD, PhosphoSite, phosphoELM]; MAPK9 [HPRD, PhosphoSite, phosphoELM]; CDK3 [HPRD, PhosphoSite, phosphoELM]; CDK10 [HPRD, PhosphoSite, phosphoELM]; CDK4 [HPRD, PhosphoSite, phosphoELM]; CDK6 [HPRD, PhosphoSite, phosphoELM]; CDK7 [HPRD, PhosphoSite, phosphoELM]; CDK8 [HPRD, PhosphoSite, phosphoELM]; CDK19 [HPRD, PhosphoSite, phosphoELM]; CDK11B [HPRD, PhosphoSite, phosphoELM]; CDK9 [HPRD, PhosphoSite, phosphoELM]; CDK13 [HPRD, PhosphoSite, phosphoELM]; CDK12 [HPRD, PhosphoSite, phosphoELM]; CDK16 [HPRD, PhosphoSite, phosphoELM]; CDK17 [HPRD, PhosphoSite, phosphoELM]; CDK18 [HPRD, PhosphoSite, phosphoELM]; CDK20 [HPRD, PhosphoSite, phosphoELM]; RPS6KA3 [HPRD, PhosphoSite, phosphoELM]
68. Phosphorylation at Thr548 by GSK3B [HPRD, KEA, PhosphoNetworks, REACH, SIGNOR, Sparser, phosphoELM; PMID 12387894, 17287340, 19651622, 20068231, 7566346, 9199504, 9353289, 9565682, 9735171, 9771888, 9832145, 14690523, 17047304, 17078951, 18627032, 21215781, 22278060, 22690349, 28386764, 28734998, 29191219, 29298849, 29381861, 29725295, 32019113]; CDK5 [HPRD, KEA, REACH, SIGNOR, Sparser; PMID 12387894, 17287340, 19651622, 20068231, 7566346, 9199504, 9353289, 9565682, 9735171, 9771888, 9832145, 15843619, 16697218, 17045592, 17078951, 21215781, 31065832]; MAPK12 [HPRD, KEA, SIGNOR; PMID 12387894, 17287340, 19651622, 20068231, 7566346, 9199504, 9353289, 9565682, 9735171, 9771888, 9832145, 17078951]; PRKACA [HPRD, KEA, SIGNOR; PMID 12387894, 17287340, 19651622, 20068231, 7566346, 9199504, 9353289, 9565682, 9735171, 9771888, 9832145, 21215781]; CDK5R1 [SIGNOR; PMID 12387894, 21215781]; CAMK2A [SIGNOR; PMID 10090741]
69. Phosphorylation at Ser549 by GSK3B [HPRD, PhosphoSite, phosphoELM]; SGK1 [HPRD, PhosphoSite, phosphoELM]; CDK5 [HPRD, PhosphoSite, phosphoELM]; PRKAA1 [HPRD, PhosphoSite, phosphoELM]; PRKACA [HPRD, PhosphoSite, phosphoELM]; PKN1 [HPRD, PhosphoSite, phosphoELM]; RPS6KB1 [HPRD, PhosphoSite, phosphoELM]; PRKX [HPRD, PhosphoSite, phosphoELM]; PRKY [HPRD, PhosphoSite, phosphoELM]
70. Phosphorylation at Ser552 by CDK5 [HPRD, KEA, SIGNOR; PMID 12387894, 17287340, 19651622, 20068231, 7566346, 9565682, 9771888, 9832145]; CDK5R1 [HPRD, KEA, SIGNOR; PMID 12387894, 17287340, 19651622, 20068231, 7566346, 9565682, 9771888, 9832145]; GSK3B [HPRD, phosphoELM; PMID 12387894, 19413330, 7566346, 9565682, 9771888, 9832145]; PRKACA [HPRD; PMID 12387894, 19413330, 7566346, 9565682, 9771888, 9832145]; PDPK1 [dbPTM; PMID 16443603, 17287340]; CAMK2A [SIGNOR; PMID 10090741]
71. Phosphorylation at Thr552 by GSK3B [HPRD, PhosphoSite, phosphoELM]; CDK5 [HPRD, PhosphoSite, phosphoELM]; MAPK1 [HPRD, PhosphoSite, phosphoELM]; MAPK3 [HPRD, PhosphoSite, phosphoELM]; CDK1 [HPRD, PhosphoSite, phosphoELM]; CDK2 [HPRD, PhosphoSite, phosphoELM]; MAPK9 [HPRD, PhosphoSite, phosphoELM]; MAPK13 [HPRD, PhosphoSite, phosphoELM]; CDK3 [HPRD, PhosphoSite, phosphoELM]; CDK10 [HPRD, PhosphoSite, phosphoELM]; CDK4 [HPRD, PhosphoSite, phosphoELM]; CDK6 [HPRD, PhosphoSite, phosphoELM]; CDK7 [HPRD, PhosphoSite, phosphoELM]; CDK8 [HPRD, PhosphoSite, phosphoELM]; CDK19 [HPRD, PhosphoSite, phosphoELM]; CDK11B [HPRD, PhosphoSite, phosphoELM]; CDK9 [HPRD, PhosphoSite, phosphoELM]; CDK13 [HPRD, PhosphoSite, phosphoELM]; CDK12 [HPRD, PhosphoSite, phosphoELM]; CDK16 [HPRD, PhosphoSite, phosphoELM]; CDK17 [HPRD, PhosphoSite, phosphoELM]; CDK18 [HPRD, PhosphoSite, phosphoELM]; CDK20 [HPRD, PhosphoSite, phosphoELM]
72. Phosphorylation at Ser554 by PHKG1 [HPRD, KEA, SIGNOR; PMID 19651622, 20068231, 8999860]; PHKG2 [KEA; PMID 8999860]
73. Phosphorylation at Thr566 by GSK3B [HPRD, PhosphoSite, phosphoELM]; MARK1 [HPRD, PhosphoSite, phosphoELM]; CDK5 [HPRD, PhosphoSite, phosphoELM]; PRKAA1 [HPRD, PhosphoSite, phosphoELM]; MAPK12 [HPRD, PhosphoSite, phosphoELM]; PRKACA [HPRD, PhosphoSite, phosphoELM]; MAPK3 [HPRD, PhosphoSite, phosphoELM]; GSK3A [HPRD, PhosphoSite, phosphoELM]; CDK1 [HPRD, PhosphoSite, phosphoELM]; CDK2 [HPRD, PhosphoSite, phosphoELM]; MAPK9 [HPRD, PhosphoSite, phosphoELM]; MAPK8 [HPRD, PhosphoSite, phosphoELM]; CDK3 [HPRD, PhosphoSite, phosphoELM]; CDK10 [HPRD, PhosphoSite, phosphoELM]; CDK4 [HPRD, PhosphoSite, phosphoELM]; CDK6 [HPRD, PhosphoSite, phosphoELM]; CDK7 [HPRD, PhosphoSite, phosphoELM]; CDK8 [HPRD, PhosphoSite, phosphoELM]; CDK19 [HPRD, PhosphoSite, phosphoELM]; CDK11B [HPRD, PhosphoSite, phosphoELM]; CDK9 [HPRD, PhosphoSite, phosphoELM]; CDK13 [HPRD, PhosphoSite, phosphoELM]; CDK12 [HPRD, PhosphoSite, phosphoELM]; CDK16 [HPRD, PhosphoSite, phosphoELM]; CDK17 [HPRD, PhosphoSite, phosphoELM]; CDK18 [HPRD, PhosphoSite, phosphoELM]; CDK20 [HPRD, PhosphoSite, phosphoELM]
74. Phosphorylation at Ser570 by GSK3B [HPRD, PhosphoSite, phosphoELM]; CDK5 [HPRD, PhosphoSite, phosphoELM]; MAPK1 [HPRD, PhosphoSite, phosphoELM]; MAPK3 [HPRD, PhosphoSite, phosphoELM]; CDK1 [HPRD, PhosphoSite, phosphoELM]; CDK2 [HPRD, PhosphoSite, phosphoELM]; CDK3 [HPRD, PhosphoSite, phosphoELM]; CDK10 [HPRD, PhosphoSite, phosphoELM]; CDK4 [HPRD, PhosphoSite, phosphoELM]; CDK6 [HPRD, PhosphoSite, phosphoELM]; CDK7 [HPRD, PhosphoSite, phosphoELM]; CDK8 [HPRD, PhosphoSite, phosphoELM]; CDK19 [HPRD, PhosphoSite, phosphoELM]; CDK11B [HPRD, PhosphoSite, phosphoELM]; CDK9 [HPRD, PhosphoSite, phosphoELM]; CDK13 [HPRD, PhosphoSite, phosphoELM]; CDK12 [HPRD, PhosphoSite, phosphoELM]; CDK16 [HPRD, PhosphoSite, phosphoELM]; CDK17 [HPRD, PhosphoSite, phosphoELM]; CDK18 [HPRD, PhosphoSite, phosphoELM]; CDK20 [HPRD, PhosphoSite, phosphoELM]
75. Phosphorylation at Ser572 by PHKG1 [HPRD, PhosphoSite, phosphoELM]; PHKG2 [HPRD, PhosphoSite, phosphoELM]
76. Phosphorylation at Ser575 by GSK3B [KEA, phosphoELM; PMID 11104762, 12714590]; PKN1 [HPRD, KEA; PMID 11104762, 12714590]
77. Phosphorylation at Ser579 by MARK1 [HPRD, KEA, REACH, SIGNOR, Sparser, dbPTM; PMID 10090741, 12387894, 7706316, 8999860, 9735171, 9771888, 9832145, 11172803, 21215781, 21776376, 24533944, 26834532, 27875990, 28222093, 32443670, 16443603, 19413330, 19451179]; GSK3B [HPRD, KEA, REACH, SIGNOR, Sparser, phosphoELM; PMID 10090741, 12387894, 12714590, 7706316, 8999860, 9735171, 9771888, 9832145, 17045592, 21215781, 24704314, 25352339, 29570615]; PRKACA [HPRD, KEA, PhosphoSite, SIGNOR; PMID 10090741, 12387894, 7706316, 8999860, 9735171, 9771888, 9832145, 12435421]; CAMK2A [HPRD, KEA, SIGNOR; PMID 10090741, 12387894, 7706316, 8999860, 9735171, 9771888, 9832145]; PHKG1 [HPRD, KEA, SIGNOR; PMID 10090741, 12387894, 7706316, 8999860, 9735171, 9771888, 9832145]; PHKG2 [KEA; PMID 10090741, 12387894, 7706316, 8999860, 9735171, 9771888, 9832145]; PRKCD [HPRD, KEA; PMID 10090741, 12387894, 7706316, 8999860, 9735171, 9771888, 9832145]; CHEK2 [REACH, SIGNOR, Sparser; PMID 20159774, 20466736, 21215781, 23550703]; GSK3A [REACH, SIGNOR, Sparser; PMID 17045592, 18627032, 9771888]; MAPK12 [HPRD; PMID 11104762, 9199504]; PKN1 [HPRD; PMID 11104762, 9199504]; RPS6KB1 [HPRD; PMID 16364302]
78. Phosphorylation at Thr580 by PRKACA [PhosphoSite]
79. Phosphorylation at Ser593 by GSK3B [HPRD, PhosphoSite, phosphoELM]; PRKCE [HPRD, PhosphoSite, phosphoELM]; PRKCI [HPRD, PhosphoSite, phosphoELM]; PRKCB [HPRD, PhosphoSite, phosphoELM]; PKN1 [HPRD, PhosphoSite, phosphoELM]; PRKCA [HPRD, PhosphoSite, phosphoELM]; PRKCG [HPRD, PhosphoSite, phosphoELM]; PRKCZ [HPRD, PhosphoSite, phosphoELM]
80. Phosphorylation at Ser597 by GSK3B [HPRD, PhosphoSite, phosphoELM]; MARK1 [HPRD, PhosphoSite, phosphoELM]; CDK5 [HPRD, PhosphoSite, phosphoELM]; PRKAA1 [HPRD, PhosphoSite, phosphoELM]; MARK2 [HPRD, PhosphoSite, phosphoELM]; CAMK2A [HPRD, PhosphoSite, phosphoELM]; PHKG1 [HPRD, PhosphoSite, phosphoELM]; PRKACA [HPRD, PhosphoSite, phosphoELM]; GSK3A [HPRD, PhosphoSite, phosphoELM]; CHEK2 [HPRD, PhosphoSite, phosphoELM]; CHEK1 [HPRD, PhosphoSite, phosphoELM]; EIF2AK2 [HPRD, PhosphoSite, phosphoELM]; RPS6KB1 [HPRD, PhosphoSite, phosphoELM]; PHKG2 [HPRD, PhosphoSite, phosphoELM]; PRKCD [HPRD, PhosphoSite, phosphoELM]
81. Phosphorylation at Ser602 by PHKG1 [KEA, SIGNOR; PMID 8999860]; PHKG2 [KEA; PMID 8999860]
82. Phosphorylation at Ser610 by MARK1 [HPRD, KEA, dbPTM; PMID 7706316]
83. Phosphorylation at Ser620 by PHKG1 [PhosphoSite, phosphoELM]; PHKG2 [PhosphoSite, phosphoELM]
84. Phosphorylation at Ser622 by MARK1 [HPRD, KEA, dbPTM; PMID 7706316, 8999860]; PHKG1 [KEA, SIGNOR; PMID 7706316, 8999860]; PHKG2 [KEA; PMID 7706316, 8999860]
85. Phosphorylation at Ser628 by MARK1 [HPRD, PhosphoSite]; PRKACA [HPRD, PhosphoSite]; PRKCE [HPRD, PhosphoSite]; PRKCI [HPRD, PhosphoSite]; PRKCB [HPRD, PhosphoSite]; PRKCA [HPRD, PhosphoSite]; PRKCG [HPRD, PhosphoSite]; PRKCZ [HPRD, PhosphoSite]
86. Phosphorylation at Ser637 by PKN1 [HPRD, KEA, REACH, SIGNOR, Sparser; PMID 11104762, 9199504, 19857203]; MAPK12 [HPRD, KEA, SIGNOR; PMID 11104762, 9199504]; MARK1 [SIGNOR; PMID 10090741]; PRKACA [HPRD; PMID 12435421]
87. Phosphorylation at Ser640 by MARK1 [HPRD, PhosphoSite, phosphoELM]; PHKG1 [HPRD, PhosphoSite, phosphoELM]; PRKACA [HPRD, PhosphoSite, phosphoELM]; PRKCA [HPRD, PhosphoSite, phosphoELM]; PHKG2 [HPRD, PhosphoSite, phosphoELM]
88. Phosphorylation at Ser641 by MARK1 [HPRD, KEA, SIGNOR, dbPTM; PMID 7706316, 7931292, 10090741, 21215781]; GSK3B [HPRD; PMID 12387894, 9565682]; GSK3A [HPRD, KEA, SIGNOR; PMID 7706316, 7931292]
89. Phosphorylation at Tyr645 by ABL2 [PhosphoSite]
90. Phosphorylation at Ser651 by PRKACA [PhosphoSite]
91. Phosphorylation at Ser655 by MARK1 [HPRD, PhosphoSite]; MAPK12 [HPRD, PhosphoSite]; PRKACA [HPRD, PhosphoSite]; PKN1 [HPRD, PhosphoSite]
92. Phosphorylation at Ser659 by MARK1 [HPRD, PhosphoSite]; PRKACA [HPRD, PhosphoSite]; PRKCE [HPRD, PhosphoSite]; PRKCI [HPRD, PhosphoSite]; PRKCB [HPRD, PhosphoSite]; GSK3A [HPRD, PhosphoSite]; PRKCA [HPRD, PhosphoSite]; PRKCG [HPRD, PhosphoSite]; PRKCZ [HPRD, PhosphoSite]
93. Phosphorylation at Ser669 by PHKG1 [KEA, SIGNOR; PMID 11104762, 8999860]; PKN1 [HPRD, KEA; PMID 11104762, 8999860]; PHKG2 [KEA; PMID 11104762, 8999860]
94. Phosphorylation at Ser673 by MARK1 [HPRD, KEA, REACH, SIGNOR, Sparser, dbPTM; PMID 10737616, 12387894, 12435421, 7706316, 9771888, 9832145, 10090741, 11172803, 21215781, 21776376, 7931292, 15822905]; CAMK2A [HPRD, KEA; PMID 10737616, 12387894, 12435421, 7706316, 9771888, 9832145]; PRKACA [HPRD, KEA, PhosphoSite, SIGNOR; PMID 10737616, 12387894, 12435421, 7706316, 9771888, 9832145]; PRKCD [HPRD, KEA; PMID 10737616, 12387894, 12435421, 7706316, 9771888, 9832145]; NUAK1 [REACH, SIGNOR, Sparser; PMID 27720485, 28711868, 30327473, 32701572]; GSK3A [HPRD; PMID 7706316, 7931292]
95. Phosphorylation at Ser687 by PHKG1 [HPRD, PhosphoSite, phosphoELM]; PRKCE [HPRD, PhosphoSite, phosphoELM]; PRKCI [HPRD, PhosphoSite, phosphoELM]; PRKCB [HPRD, PhosphoSite, phosphoELM]; PKN1 [HPRD, PhosphoSite, phosphoELM]; PRKCA [HPRD, PhosphoSite, phosphoELM]; PRKCG [HPRD, PhosphoSite, phosphoELM]; PRKCZ [HPRD, PhosphoSite, phosphoELM]; PHKG2 [HPRD, PhosphoSite, phosphoELM]
96. Phosphorylation at Thr690 by CDK5 [HPRD, KEA; PMID 12387894]
97. Phosphorylation at Ser691 by MARK1 [HPRD, PhosphoSite]; PRKAA1 [HPRD, PhosphoSite]; MARK2 [HPRD, PhosphoSite]; CAMK2A [HPRD, PhosphoSite]; PRKACA [HPRD, PhosphoSite]; EIF2AK2 [HPRD, PhosphoSite]; PRKCD [HPRD, PhosphoSite]
98. Phosphorylation at Thr708 by CDK5 [HPRD, PhosphoSite, phosphoELM]; CDK1 [HPRD, PhosphoSite, phosphoELM]; CDK2 [HPRD, PhosphoSite, phosphoELM]; CDK3 [HPRD, PhosphoSite, phosphoELM]; CDK10 [HPRD, PhosphoSite, phosphoELM]; CDK4 [HPRD, PhosphoSite, phosphoELM]; CDK6 [HPRD, PhosphoSite, phosphoELM]; CDK7 [HPRD, PhosphoSite, phosphoELM]; CDK8 [HPRD, PhosphoSite, phosphoELM]; CDK19 [HPRD, PhosphoSite, phosphoELM]; CDK11B [HPRD, PhosphoSite, phosphoELM]; CDK9 [HPRD, PhosphoSite, phosphoELM]; CDK13 [HPRD, PhosphoSite, phosphoELM]; CDK12 [HPRD, PhosphoSite, phosphoELM]; CDK16 [HPRD, PhosphoSite, phosphoELM]; CDK17 [HPRD, PhosphoSite, phosphoELM]; CDK18 [HPRD, PhosphoSite, phosphoELM]; CDK20 [HPRD, PhosphoSite, phosphoELM]
99. Phosphorylation at Tyr711 by ABL1 [HPRD, KEA, REACH, Sparser; PMID 16014719, 19363261, 19604333, 19700222, 21368377, 21769920, 22673542, 29103051, 32341125]
100. Phosphorylation at Ser713 by GSK3B [HPRD, KEA, PhosphoNetworks, SIGNOR, phosphoELM; PMID 11181841, 1181841, 12387894, 7566346, 9565682, 9832145]; PDPK1 [dbPTM; PMID 14761950, 15822905, 16443603, 19451179, 19690332, 21327254]; CDK5 [HPRD, KEA, SIGNOR; PMID 11181841, 1181841, 12387894, 7566346, 9565682, 9832145]; CDK5R1 [HPRD, KEA, SIGNOR; PMID 11181841, 1181841, 12387894, 7566346, 9565682, 9832145]
101. Phosphorylation at Ser717 by GSK3B [HPRD, KEA, PhosphoNetworks, SIGNOR; PMID 12387894, 19413330, 7566346, 9832145]
102. Phosphorylation at Ser721 by GSK3B [HPRD, KEA, NCI-PID, REACH, SIGNOR, Sparser, phosphoELM; PMID 11181841, 12387894, 19413330, 19415658, 19651622, 7566346, 9565682, 9771888, 9832145, 10601262, 16420965, 16452634, 20679343, 22690349, 27857758, 29704550, 30890929]; CDK5 [HPRD, KEA, REACH, SIGNOR, Sparser; PMID 11181841, 12387894, 19413330, 19415658, 19651622, 7566346, 9565682, 9771888, 9832145, 11086171, 21945393, 22761989, 24367683, 27641626, 31698798]; PDPK1 [dbPTM; PMID 14761950, 15822905, 18220336, 19413330, 19451179, 19690332, 21327254]; DYRK1A [REACH, SIGNOR, Sparser; PMID 17906291, 21215781, 21573099, 30332805]; MAPK1 [SIGNOR, Sparser; PMID 10737616, 30884818]; CDK5R1 [SIGNOR; PMID 12387894]; CSNK1D [SIGNOR; PMID 14761950]
103. Phosphorylation at Ser726 by PRKACA [HPRD, KEA, PhosphoSite, REACH, SIGNOR; PMID 12435421, 26840030]
104. Phosphorylation at Tyr729 by ABL1 [HPRD, PhosphoSite]; ABL2 [HPRD, PhosphoSite]
105. Phosphorylation at Ser730 by GSK3B [HPRD, KEA, REACH, Sparser; PMID 12387894, 9565682, 22690349, 25815351]
106. Phosphorylation at Ser731 by GSK3B [HPRD, PhosphoSite, phosphoELM]; MARK1 [HPRD, PhosphoSite, phosphoELM]; CDK5 [HPRD, PhosphoSite, phosphoELM]; PRKAA1 [HPRD, PhosphoSite, phosphoELM]; MAPK12 [HPRD, PhosphoSite, phosphoELM]; MAPK1 [HPRD, PhosphoSite, phosphoELM]; CSNK1D [HPRD, PhosphoSite, phosphoELM]; MAPK3 [HPRD, PhosphoSite, phosphoELM]; GSK3A [HPRD, PhosphoSite, phosphoELM]; CDK1 [HPRD, PhosphoSite, phosphoELM]; CDK2 [HPRD, PhosphoSite, phosphoELM]; MAPK13 [HPRD, PhosphoSite, phosphoELM]; MAPK8 [HPRD, PhosphoSite, phosphoELM]; CDK3 [HPRD, PhosphoSite, phosphoELM]; CDK10 [HPRD, PhosphoSite, phosphoELM]; CDK4 [HPRD, PhosphoSite, phosphoELM]; CDK6 [HPRD, PhosphoSite, phosphoELM]; CDK7 [HPRD, PhosphoSite, phosphoELM]; CDK8 [HPRD, PhosphoSite, phosphoELM]; CDK19 [HPRD, PhosphoSite, phosphoELM]; CDK11B [HPRD, PhosphoSite, phosphoELM]; CDK9 [HPRD, PhosphoSite, phosphoELM]; CDK13 [HPRD, PhosphoSite, phosphoELM]; CDK12 [HPRD, PhosphoSite, phosphoELM]; CDK16 [HPRD, PhosphoSite, phosphoELM]; CDK17 [HPRD, PhosphoSite, phosphoELM]; CDK18 [HPRD, PhosphoSite, phosphoELM]; CDK20 [HPRD, PhosphoSite, phosphoELM]
107. Phosphorylation at Ser733 by TTBK1 [dbPTM; PMID 16923168]
108. Phosphorylation at Ser735 by GSK3B [HPRD, PhosphoSite]
109. Phosphorylation at Ser739 by PDPK1 [REACH, SIGNOR, Sparser, dbPTM; PMID 16923168, 24808823, 32019603, 32255788, 16443603, 19451179]; TTBK1 [REACH, SIGNOR, Sparser, dbPTM; PMID 16923168, 24808823, 32019603, 32255788, 16443603, 19451179]; CDK5 [HPRD, PhosphoSite, REACH, phosphoELM; PMID 11086171, 12387894, 17078951, 9832145]; GSK3B [HPRD, PhosphoSite, REACH, Sparser, phosphoELM; PMID 20049527, 27078700, 32046944]; MAPK12 [HPRD, NCI-PID, PhosphoSite, phosphoELM; PMID 9199504, 9202310]; MAPK13 [HPRD, NCI-PID, PhosphoSite, phosphoELM; PMID 9199504, 9202310]; MAPK1 [HPRD, PhosphoSite, Sparser, phosphoELM; PMID 30884818]; CDK1 [HPRD, PhosphoSite, REACH, phosphoELM; PMID 11086171]; CSNK1D [HPRD, PhosphoSite, phosphoELM]; MAPK3 [HPRD, PhosphoSite, phosphoELM]; GSK3A [HPRD, PhosphoSite, phosphoELM]; DYRK1A [HPRD, PhosphoSite, phosphoELM]; CDK2 [HPRD, PhosphoSite, phosphoELM]; CDK3 [HPRD, PhosphoSite, phosphoELM]; CDK10 [HPRD, PhosphoSite, phosphoELM]; CDK4 [HPRD, PhosphoSite, phosphoELM]; CDK6 [HPRD, PhosphoSite, phosphoELM]; CDK7 [HPRD, PhosphoSite, phosphoELM]; CDK8 [HPRD, PhosphoSite, phosphoELM]; CDK19 [HPRD, PhosphoSite, phosphoELM]; CDK11B [HPRD, PhosphoSite, phosphoELM]; CDK9 [HPRD, PhosphoSite, phosphoELM]; CDK13 [HPRD, PhosphoSite, phosphoELM]; CDK12 [HPRD, PhosphoSite, phosphoELM]; CDK16 [HPRD, PhosphoSite, phosphoELM]; CDK17 [HPRD, PhosphoSite, phosphoELM]; CDK18 [HPRD, PhosphoSite, phosphoELM]; CDK20 [HPRD, PhosphoSite, phosphoELM]
110. Phosphorylation at Ser744 by GSK3B [HPRD, PhosphoSite]; CDK5 [HPRD, PhosphoSite]; PRKACA [HPRD, PhosphoSite]
111. Phosphorylation at Thr744 by TTBK1 [dbPTM; PMID 16923168]
112. Phosphorylation at Ser748 by GSK3B [HPRD, PhosphoSite]
113. Phosphorylation at Ser751 by TTBK1 [HPRD, PhosphoSite]; CAMK2A [HPRD, PhosphoSite]; PRKACA [HPRD, PhosphoSite]
114. Phosphorylation at Ser757 by GSK3B [HPRD, PhosphoSite]; TTBK1 [HPRD, PhosphoSite]; MARK1 [HPRD, PhosphoSite]; CDK5 [HPRD, PhosphoSite]; PRKAA1 [HPRD, PhosphoSite]; MAPK1 [HPRD, PhosphoSite]; MAPK3 [HPRD, PhosphoSite]
115. Phosphorylation at Thr762 by TTBK1 [PhosphoSite]
116. Binding partners, no direction known: AATF [HPRD, Lit-BM-17, SPIKE; PMID 14697667]; BIN1 [HINT, IntAct; PMID 23399914, 28755476, 26395440]; CASP6 [HINT, HPRD; PMID 12888622, 15356202]; CSNK1A1 [BioGRID, HINT; PMID 7532213, 9771888]; DCTN1 [IntAct, Lit-BM-17, SPIKE; PMID 17932487, 26638075]; EGFR [HINT, Lit-BM-17; PMID 24658140, 25402006]; EP300 [BioGRID, HINT; PMID 29734651, 20869593, 23962722]; FKBP4 [DIP, IntAct; PMID 20133804]; HSP90AA1 [BioGRID, HINT; PMID 27254664, 27495389, 30382094, 35760815]; HSP90AB1 [IntAct, Lit-BM-17; PMID 24581495, 30382094]; HSPA8 [HINT, HPRD, IntAct; PMID 18500754, 29764935, 33961781, 14612456]; HTRA1 [DIP, HINT, IntAct; PMID 26436840, 22535953]; LGMN [BioGRID, HINT; PMID 25326800, 28826672]; MAPT [BioGRID, DIP, HINT, HPRD, IntAct; PMID 16735465, 37398204, 17535890, 26436840, 16446437, 17468747, 19654187, 23213214, 27070645, 27460788, 28678775, 30158706, 30276465, 30720432, 30894745, 31537646, 32032505, 32050258, 33723967, 33972400, 34128081, 34588692, 35244536, 35247328, 35377792, 36114178, 36505939, 37143123, 37163117, 37236970, 37330290, 37337995, 37348495, 37402718, 37450599, 37798679, 37878719, 38030728, 38100415, 38553642, 38679331, 38746388, 38758288, 9353289, 10391244, 14697667, 30274285]; P4HB [IntAct, Lit-BM-17; PMID 24098548]; PIN1P1 [DOMINO, SPIKE; PMID 16024016]; PSEN1 [CA1, Cui2007, HPRD, Wang; PMID 9689133]; S100B [BioGRID, HINT, HPRD; PMID 11264299, 2833519]; SCRN1 [BioGRID, IntAct; PMID 31796108, 32812023]; SQSTM1 [HINT, InnateDB; PMID 15953362, 25686248]; STAU1 [HPRD, SPIKE; PMID 15121898]; STUB1 [BioGRID, HINT, HPRD, SPIKE; PMID 17304350, 23237806, 15447663, 16275660, 18292230, 20466727, 23696636, 31320752, 32022419, 32401531, 35107860, 35148989, 37086756, 37645969]; TUBA1A [BioGRID, CA1, IntAct; PMID 22565157, 1421571, 30274285]; TUBA4A [HINT, HPRD, Lit-BM-17; PMID 19681044, 24251416, 9922135]; TUBB [Cui2007, HPRD, Wang; PMID 9922135]; UBE2W [BioGRID, HINT; PMID 31518613, 25436519]; YWHAB [HPRD, SPIKE; PMID 10840038]

Intercellular roles and location: extracellular, intracellular, ligand, plasma membrane, secreted
SIGNOR pathways: Alzheimer; P38 Signaling
NetPath pathways: Brain-derived neurotrophic factor (BDNF); Interleukin-6 (IL-6); Leptin